MNXR176314: bifurcating [FeFe] hydrogenase

Reaction: NADH + 3 H(+) + 2 Reduced-ferredoxins = 2 H2 + 2 Oxidized-ferredoxins + NAD(+)
Mass and charge balanced.
Compounds:
- NADH (MNXM10; chebi:57945), C21H27N7O14P2, charge -2, SMILES NC(=O)C1=CN([C@@H]2O[C@H](COP(=O)([O-])OP(=O)([O-])OC[C@H]3O[C@@H](N4C=NC5=C4N=CN=C5N)[C@H](O)[C@@H]3O)[C@@H](O)[C@H]2O)C=CC1
- H(+) (MNXM1; mnx:PROTON), H, charge 1, SMILES [H+]
- Reduced-ferredoxins (MNXM681091; seedM:cpd28082), Fe2S2*8, charge 5, SMILES [*][*][Fe+2]1([*][*])S[Fe+3]([*][*])([*][*])S1
- H2 (MNXM1108018; chebi:18276), H2, charge 0, SMILES [H][H]
- Oxidized-ferredoxins (MNXM588581; seedM:cpd27757), Fe2S2*8, charge 6, SMILES [*][*][Fe+3]1([*][*])S[Fe+3]([*][*])([*][*])S1
- NAD(+) (MNXM8; chebi:57540), C21H26N7O14P2, charge -1, SMILES NC(=O)C1=CC=C[N+]([C@@H]2O[C@H](COP(=O)([O-])OP(=O)([O-])OC[C@H]3O[C@@H](N4C=NC5=C4N=CN=C5N)[C@H](O)[C@@H]3O)[C@@H](O)[C@H]2O)=C1
EC numbers: 1.12.1.4 (hydrogenase (NAD(+), ferredoxin))

The same reaction in each source database:
- ModelSEED rxn22535 (bifurcating [FeFe] hydrogenase; RXN-12215.c; hydrogen:NAD+, ferredoxin oxidoreductase; hydrogenase (NAD+, ferredoxin)): NAD + 2 H2 + 2 Oxidized-ferredoxins = NADH + 3 H+ + 2 Reduced-ferredoxins
